DCTN4: pathway-derived functional interactions
Reactome functional interaction network. Organism: Homo sapiens.

- DCTN4 acts on [activation] AR, FKBP4, HSP90AA1, HSP90AB1, NR3C1, NR3C2, PGR, PTGES3.
- DCTN4 is acted on by [activation] RAB18, RAB3GAP1, RAB3GAP2.
- DCTN4 is functionally linked, without direction, to [same complex, shared input] ACTR10, ACTR1A, ANK1, ANK2, ANK3, ARCN1, BET1, BICD1, CAPZA1, CAPZA2, CAPZA3, CAPZB, CD55, CD59, CENPE, COPA, COPB1, COPB2, COPE, COPG1, COPG2, COPZ1, COPZ2, DCTN1, DCTN2, DCTN3, DCTN5, DCTN6, DYNC1H1, DYNC1I1, DYNC1I2, DYNC1LI1, DYNC1LI2, DYNLL1, DYNLL2, FOLR1, GALNT1, GALNT2, INS, KDELR1, KIF11, KIF15, KIF18A, KIF22, KIF23, KIF26A, KIF2A, KIF2B, KIF2C, KIF3A, KIF3B, KIF3C, KIF4A, KIF4B, KIF5A, KIFAP3, KLC1, KLC2, RAB1B, RAB6A, RACGAP1, SPTA1, SPTAN1, SPTB, SPTBN1, SPTBN2, SPTBN4, SPTBN5, TMED10, TMED2, TMED3, TMED7, TMED9, USO1, YKT6.
- DCTN4 is functionally linked, without direction, to [same complex] PAFAH1B1.
- DCTN4 is functionally linked, without direction, to [shared input] ACTR1B, COG1, COG2, COG3, COG4, COG5, COG6, COG7, COG8, GOLGA2, GOLGB1, GORASP1, HLA-DPA1, HLA-DPB1, HLA-DQA1, HLA-DQA2, HLA-DQB1, HLA-DQB2, HLA-DRA, HLA-DRB1, HLA-DRB3, HLA-DRB4, HLA-DRB5, OSBPL1A, RAB7A, RILP, TMEM115.